# Rho GTPase-activating protein SYDE
KEGG ortholog K20655
Symbol: SYDE

Functional classification:
* KEGG Orthology (KO) > Brite Hierarchies > Protein families: genetic information processing > Membrane trafficking
* Membrane trafficking > Others > Rho GTPase associated proteins > Rho GTPase-activating proteins

Genes in model organisms:
* Homo sapiens (human): SYDE2, SYDE1
* Mus musculus (house mouse): Syde2, Syde1
* Drosophila melanogaster (fruit fly): RhoGAP100F
* Caenorhabditis elegans (nematode): syd-1
* Rattus norvegicus (rat): Syde2, Syde1
* Danio rerio (zebrafish): syde2, syde1

Cross-references:
* GO: 0005096

References:
* Hallam SJ et al. SYD-1, a presynaptic protein with PDZ, C2 and rhoGAP-like domains, specifies axon identity in C. elegans. Nat Neurosci 5:1137-46 (2002) PMID:12379863
